Organism: Bos taurus
Type: enzyme
EC: 2.7.4.4, 2.7.4.6
General function: Nucleotide transport and metabolism
Specific function: Involved in maintaining the homeostasis of cellular nucleotides by catalyzing the interconversion of nucleoside phosphates. Efficiently phosphorylates AMP and dAMP using ATP as phosphate donor, but phosphorylates only AMP when using GTP as phosphate donor. Also displays broad nucleoside diphosphate kinase activity.

## Associated metabolites
ADP

Protein: Adenylate kinase isoenzyme 4, mitochondrial (gene AK3L1, UniProt Q0VCP1, BMDBP01148)